Reaction: benzoyl-CoA + anthranilate = N-benzoylanthranilate + CoA
Mass and charge balanced.
Compounds:
- benzoyl-CoA (MNXM1363941; chebi:57369), C28H36N7O17P3S, charge -4, SMILES CC(C)(COP(=O)([O-])OP(=O)([O-])OC[C@H]1O[C@@H](N2C=NC3=C2N=CN=C3N)[C@H](O)[C@@H]1OP(=O)([O-])[O-])[C@@H](O)C(=O)NCCC(=O)NCCSC(=O)C1=CC=CC=C1
- anthranilate (MNXM188; chebi:16567), C7H6NO2, charge -1, SMILES NC1=C(C(=O)[O-])C=CC=C1
- N-benzoylanthranilate (MNXM4723; chebi:17331), C14H10NO3, charge -1, SMILES O=C([O-])C1=CC=CC=C1NC(=O)C1=CC=CC=C1
- CoA (MNXM727276; chebi:57287), C21H32N7O16P3S, charge -4, SMILES CC(C)(COP(=O)([O-])OP(=O)([O-])OC[C@H]1O[C@@H](N2C=NC3=C2N=CN=C3N)[C@H](O)[C@@H]1OP(=O)([O-])[O-])[C@@H](O)C(=O)NCCC(=O)NCCS

The same reaction in each source database:
- KEGG: Benzoyl-CoA + Anthranilate <=> CoA + N-Benzoylanthranilate
- MetaCyc: anthranilate + benzoyl-CoA => N-benzoylanthranilate + coenzyme A
- Rhea: anthranilate + benzoyl-CoA = N-benzoylanthranilate + CoA
- ModelSEED: Anthranilate + Benzoyl-CoA = CoA + N-Benzoylanthranilate

Names: benzoyl-CoA:anthranilate N-benzoyltransferase; Benzoyl-CoA:anthranilate N-benzoyltransferase; R02453; anthranilate N-benzoyltransferase
EC numbers: 2.3.1.144 (anthranilate N-benzoyltransferase)
Source identifiers: KEGG R02453, MetaCyc ANTHRANILATE-N-BENZOYLTRANSFERASE-RXN, Rhea 21600, ModelSEED rxn01774
MetaNetX MNXR107517
